Has2 (MGI:MGI:107821)
GO-CAM causal activity model. Organism: Mus musculus.

Annotated activities:
- Has2 acts causally upstream of or within bone morphogenesis [mutant phenotype: PMID 21246657]
- Has2 acts causally upstream of or within hyaluronan metabolic process [mutant phenotype: PMID 21246657]
Other statements:
- Has2 (located in plasma membrane raft) [direct assay: PMID 22383528]